Regulon: Zur regulon
Organism: Rhizobium sp. NGR234
Source: RegPrecise 3
Regulator type: Transcription factor
Regulation mode: repressor
Size: 4 genes in 2 operons
Method: comparative genomics reconstruction; positions are relative to the first gene's start codon
Biological process: Zinc homeostasis
Effector: Zinc ion, (Zn2+)
Regulator family: FUR
Regulator locus tag: NGR_c17620
Regulog: Zur - Rhizobiales

Regulated operons:
Operon znuA2
  Site: TTGATGTAATAACATTACGTGCA at -204 (score 5.4)
  znuA2 (NGR_c17650): Zinc ABC transporter, periplasmic-binding protein ZnuA
Operon znuC2-znuB2-zur
  Site: TGCACGTAATGTTATTACATCAA at -8 (score 5.3)
  znuC2 (NGR_c17640): Zinc ABC transporter, ATP-binding protein ZnuC
  znuB2 (NGR_c17630): Zinc ABC transporter, inner membrane permease protein ZnuB
  zur (NGR_c17620): Zinc uptake regulation protein Zur
